Target: NUDT13
Organism: Homo sapiens
Identifier: Q86X67
Protein name: NAD(P)H pyrophosphatase NUDT13, mitochondrial

Regulation collected from pathway and interaction resources:
- AR (Androgen receptor) regulates transcription of NUDT13 [HTRIdb; PMID 20610535]

Intercellular roles and location: intracellular